iCBG21FR (BioModels MODEL2102050001): G cgb00770
Organism: Corynebacterium glutamicum ATCC 13032
33 reactions and 25 genes.

reaction | equation | compartment | EC | gene rule | PMID
Aminobutyraldehyde dehydrogenase | 4-Aminobutanal + H2O + NAD+ => 4-Aminobutanoate + NADH + 2 H+ | cytosol | 1.2.1.3, 1.2.1.-, 1.2.1.19 | lcl_NC_006958_1_prot_WP_011013661_1_441 or lcl_NC_006958_1_prot_WP_011013720_1_527 or lcl_NC_006958_1_prot_WP_011015295_1_2545 | -
Acetolactate synthase | 2 Pyruvate + H+ => CO2 + (S)-2-Acetolactate | cytosol | 2.2.1.6 | lcl_NC_006958_1_prot_WP_006286979_1_1235 or lcl_NC_006958_1_prot_WP_011013388_1_98 or (lcl_NC_006958_1_prot_WP_006286979_1_1235 and lcl_NC_006958_1_prot_WP_011014246_1_1234) | -
KARA1i | H+ + (S)-2-Acetolactate + NADPH => (R)-2,3-Dihydroxy-3-methylbutanoate + NADP+ | cytosol | - | lcl_NC_006958_1_prot_WP_003854117_1_1236 | -
Dihydroxy-acid dehydratase (2,3-dihydroxy-3-methylbutanoate) | (R)-2,3-Dihydroxy-3-methylbutanoate => 3-Methyl-2-oxobutanoate + H2O | cytosol | 4.2.1.9 | lcl_NC_006958_1_prot_WP_003854128_1_1231 or lcl_NC_006958_1_prot_WP_051090343_1_452 | -
Valine transaminase | 2-Oxoglutarate + L-Valine <=> L-Glutamate + 3-Methyl-2-oxobutanoate | cytosol | 2.6.1.42, 2.6.1.6 | lcl_NC_006958_1_prot_WP_011014956_1_2095 | -
Isoleucine transaminase | 2-Oxoglutarate + L-Isoleucine <=> L-Glutamate + (S)-3-Methyl-2-oxopentanoate | cytosol | 2.6.1.42 | lcl_NC_006958_1_prot_WP_011014956_1_2095 | -
Leucine transaminase | L-Leucine + 2-Oxoglutarate <=> L-Glutamate + 4-Methyl-2-oxopentanoate | cytosol | 2.6.1.42, 2.6.1.67, 2.6.1.6 | lcl_NC_006958_1_prot_WP_011014956_1_2095 | -
Aldehyde dehydrogenase  formaldehyde  NAD | NAD+ + H2O + Formaldehyde => NADH + 2 H+ + Formate | cytosol | 1.2.1.46 | lcl_NC_006958_1_prot_WP_003863269_1_315 or lcl_NC_006958_1_prot_WP_011013571_1_326 or lcl_NC_006958_1_prot_WP_011013720_1_527 or lcl_NC_006958_1_prot_WP_011015295_1_2545 | -
Aldehyde dehydrogenase (acetaldehyde, NAD) | NAD+ + H2O + Acetaldehyde => NADH + Acetate + 2 H+ | cytosol | 1.2.1.5, 1.2.1.3 | lcl_NC_006958_1_prot_WP_011013720_1_527 or lcl_NC_006958_1_prot_WP_011015295_1_2545 or lcl_NC_006958_1_prot_WP_011015386_1_2669 or lcl_NC_006958_1_prot_WP_011265946_1_2345 | -
Aldehyde dehydrogenase (acetaldehyde, NADP) | H2O + Acetaldehyde + NADP+ => Acetate + NADPH + 2 H+ | cytosol | 1.2.1.5, 1.2.1.4, 1.2.1.- | lcl_NC_006958_1_prot_WP_011013720_1_527 or lcl_NC_006958_1_prot_WP_011015386_1_2669 | -
Aldehyde dehydrogenase  propanal  NAD | H2O + NAD+ + Propanal => NADH + Propionate (n-C3:0) + 2 H+ | cytosol | - | lcl_NC_006958_1_prot_WP_011013720_1_527 or lcl_NC_006958_1_prot_WP_011015295_1_2545 | -
Aldehyde dehydrogenase  aminoacetaldehyde  NAD | Aminoacetaldehyde + NAD+ + H2O => NADH + H+ + Glycine | cytosol | - | lcl_NC_006958_1_prot_WP_011013720_1_527 or lcl_NC_006958_1_prot_WP_011015295_1_2545 | -
Aldehyde dehydrogenase (butanal, NAD) | H2O + NAD+ + Butanal => NADH + 2 H+ + Butyrate (n-C4:0) | cytosol | - | lcl_NC_006958_1_prot_WP_011013720_1_527 or lcl_NC_006958_1_prot_WP_011015295_1_2545 | -
Aldehyde dehydrogenase  hexanal  NAD | NAD+ + H2O + Hexanal => NADH + 2 H+ + Hexanoate (n-C6:0) | cytosol | 1.2.1.5, 1.2.1.36, 1.2.1.3, 1.2.1.48 | lcl_NC_006958_1_prot_WP_011013720_1_527 or lcl_NC_006958_1_prot_WP_011015295_1_2545 | -
Aspartate 1-decarboxylase | H+ + L-Aspartate => Beta-Alanine + CO2 | cytosol | 4.1.1.11, 4.1.1.15 | lcl_NC_006958_1_prot_WP_003857183_1_135 | -
Pantothenate synthase | Beta-Alanine + ATP + (R)-Pantoate => (R)-Pantothenate + AMP + Diphosphate + H+ | cytosol | 6.3.2.1 | lcl_NC_006958_1_prot_WP_011013399_1_114 or lcl_NC_006958_1_prot_WP_011015311_1_2563 | -
Pantothenate kinase | (R)-Pantothenate + ATP => D-4'-Phosphopantothenate + H+ + ADP | cytosol | 2.7.1.33 | lcl_NC_006958_1_prot_WP_011014034_1_965 | -
Phosphopantothenate-cysteine ligase | D-4'-Phosphopantothenate + L-Cysteine + CTP => Phosphate + H+ + N-((R)-4-Phosphopantothenoyl)-L-cysteine + CDP | cytosol | 6.3.2.5 | lcl_NC_006958_1_prot_WP_011014475_1_1559 | -
Phosphopantothenoylcysteine decarboxylase | H+ + N-((R)-4-Phosphopantothenoyl)-L-cysteine => CO2 + Pantetheine 4'-phosphate | cytosol | 4.1.1.36 | lcl_NC_006958_1_prot_WP_011014475_1_1559 or lcl_NC_006958_1_prot_WP_011014543_1_1643 | -
Pantetheine-phosphate adenylyltransferase | ATP + H+ + Pantetheine 4'-phosphate => Diphosphate + Dephospho-CoA | cytosol | 2.7.7.3 | lcl_NC_006958_1_prot_WP_003858828_1_1286 | -
Dephospho-CoA kinase | ATP + Dephospho-CoA => ADP + H+ + CoA | cytosol | 2.7.1.24 | lcl_NC_006958_1_prot_WP_011014305_1_1320 | -
Phosphopantothenate-cysteine ligase | D-4'-Phosphopantothenate + L-Cysteine + CTP => CMP + H+ + Diphosphate + N-((R)-4-Phosphopantothenoyl)-L-cysteine | cytosol | 6.3.2.5 | lcl_NC_006958_1_prot_WP_011014475_1_1559 or lcl_NC_006958_1_prot_WP_011014543_1_1643 | -
4'-Phosphopantothenate:L-cysteine ligase | D-4'-Phosphopantothenate + ATP + L-Cysteine => AMP + N-((R)-4-Phosphopantothenoyl)-L-cysteine + H+ + Diphosphate | cytosol | 6.3.2.5, 6.3.2.- | lcl_NC_006958_1_prot_WP_011014475_1_1559 | -
Betaine-aldehyde dehydrogenase | NAD+ + H2O + Betaine aldehyde => NADH + 2 H+ + Glycine betaine | cytosol | 1.2.1.8 | lcl_NC_006958_1_prot_WP_011013720_1_527 | -
Betaine-aldehyde dehydrogenase | H2O + Betaine aldehyde + NADP+ => 2 H+ + NADPH + Glycine betaine | cytosol | 1.2.1.8 | lcl_NC_006958_1_prot_WP_011013720_1_527 | -
2-dehydropantoate 2-reductase | 2-Dehydropantoate + H+ + NADPH => (R)-Pantoate + NADP+ | cytosol | 1.1.1.169 | lcl_NC_006958_1_prot_WP_011014114_1_1056 | -
Glycolaldehyde dehydrogenase | Glycolaldehyde + H2O + NAD+ => NADH + 2 H+ + Glycolate | cytosol | 1.2.1.21 | lcl_NC_006958_1_prot_WP_011013720_1_527 or lcl_NC_006958_1_prot_WP_011015295_1_2545 | -
Glyoxylate oxidase | Glyoxylate + H2O + NAD+ => NADH + 2 H+ + Oxalate | cytosol | - | lcl_NC_006958_1_prot_WP_011013720_1_527 or lcl_NC_006958_1_prot_WP_011015295_1_2545 or lcl_NC_006958_1_prot_WP_011015386_1_2669 | -
D-Glyceraldehyde dehydrogenase | D-Glyceraldehyde + NAD+ + H2O => (R)-Glycerate + NADH + 2 H+ | cytosol | 1.2.1.3 | lcl_NC_006958_1_prot_WP_011013720_1_527 or lcl_NC_006958_1_prot_WP_011015295_1_2545 or lcl_NC_006958_1_prot_WP_011015386_1_2669 | -
Ketol-acid reductoisomerase (2-Acetolactate) | H+ + (S)-2-Aceto-2-hydroxybutanoate + NADPH <=> (R)-2,3-Dihydroxy-3-methylpentanoate + NADP+ | cytosol | 1.1.1.86 | lcl_NC_006958_1_prot_WP_003854117_1_1236 | -
Dihydroxy-acid dehydratase (2,3-dihydroxy-3-methylpentanoate) | (R)-2,3-Dihydroxy-3-methylpentanoate => (S)-3-Methyl-2-oxopentanoate + H2O | cytosol | 4.2.1.9 | lcl_NC_006958_1_prot_WP_003854128_1_1231 or lcl_NC_006958_1_prot_WP_051090343_1_452 | -
Lactaldehyde dehydrogenase | L-Lactaldehyde + NAD+ + H2O => NADH + 2 H+ + L-Lactate | cytosol | 1.2.1.22 | lcl_NC_006958_1_prot_WP_011013720_1_527 or lcl_NC_006958_1_prot_WP_011015295_1_2545 or lcl_NC_006958_1_prot_WP_011015386_1_2669 | -
Succinate-semialdehyde dehydrogenase (NADP) | H2O + NADP+ + Succinic semialdehyde => Succinate + 2 H+ + NADPH | cytosol | 1.2.1.79, 1.2.1.16 | lcl_NC_006958_1_prot_WP_011013348_1_51 or lcl_NC_006958_1_prot_WP_011013720_1_527 or lcl_NC_006958_1_prot_WP_011015326_1_2588 | -

Genes: lcl_NC_006958_1_prot_WP_011013661_1_441, lcl_NC_006958_1_prot_WP_011013720_1_527, lcl_NC_006958_1_prot_WP_011015295_1_2545, lcl_NC_006958_1_prot_WP_006286979_1_1235, lcl_NC_006958_1_prot_WP_011013388_1_98, lcl_NC_006958_1_prot_WP_011014246_1_1234, lcl_NC_006958_1_prot_WP_003863269_1_315, lcl_NC_006958_1_prot_WP_011013571_1_326, lcl_NC_006958_1_prot_WP_011015386_1_2669, lcl_NC_006958_1_prot_WP_011265946_1_2345, lcl_NC_006958_1_prot_WP_003857183_1_135, lcl_NC_006958_1_prot_WP_003854128_1_1231, lcl_NC_006958_1_prot_WP_051090343_1_452, lcl_NC_006958_1_prot_WP_011014305_1_1320, lcl_NC_006958_1_prot_WP_011014114_1_1056, lcl_NC_006958_1_prot_WP_011014956_1_2095, lcl_NC_006958_1_prot_WP_003854117_1_1236, lcl_NC_006958_1_prot_WP_011013399_1_114, lcl_NC_006958_1_prot_WP_011015311_1_2563, lcl_NC_006958_1_prot_WP_011014034_1_965, lcl_NC_006958_1_prot_WP_011014475_1_1559, lcl_NC_006958_1_prot_WP_011014543_1_1643, lcl_NC_006958_1_prot_WP_003858828_1_1286, lcl_NC_006958_1_prot_WP_011013348_1_51, lcl_NC_006958_1_prot_WP_011015326_1_2588